SOX30
Organism: Homo sapiens
Identifier: O94993
Protein name: Transcription factor SOX-30

Regulation collected from pathway and interaction resources:
1. AR (Androgen receptor) regulates transcription of SOX30 [HTRIdb; PMID 20610535]
2. hsa-miR-653-5p targets the mRNA of SOX30 [miRTarBase; PMID 31889959]
3. Binding partners, no direction known: BAMBI [HPRD, SPIKE; PMID 16189514]; NUDT3 [HPRD, SPIKE; PMID 16189514]; TRAF2 [HPRD, SPIKE; PMID 16189514, 16713569]

Intercellular roles and location: intracellular